Relations of Homo sapiens RTKN in PhosphoSitePlus, through Pathway Commons

RTKN has its phosphorylation controlled by PRKD1 [PMID 22228765].